Fabp1 mouse PMID:19285478
Organism: Mus musculus
Type: Gene Ontology causal activity model

Steps, upstream to downstream:
1. activity of Fabp1 [mutant phenotype: PMID 19285478]
   is causally upstream of or within step 2 (fatty acid oxidation) [mutant phenotype: PMID 19285478]

2. fatty acid oxidation
   input: hexadecanoic acid [PMID 19285478]
   occurs in: hepatocyte [PMID 19285478]

3. activity of Fabp1 [mutant phenotype: PMID 19285478]
   is causally upstream of or within step 4 (gene expression) [mutant phenotype: PMID 19285478]

4. gene expression
   occurs in: hepatocyte [PMID 19285478]
   part of: response to fatty acid (input hexadecanoic acid) [PMID 19285478]
   reduced expression of fatty acid oxidative enzymes–proteins transcriptionally regulated by PPARa

5. activity of Fabp1 [mutant phenotype: PMID 19285478]
   is causally upstream of or within step 6 (regulation of catalytic activity) [mutant phenotype: PMID 19285478]

6. regulation of catalytic activity
   input: Ppara [PMID 19285478]
   occurs in: hepatocyte [PMID 19285478]
   part of: response to fatty acid (input hexadecanoic acid) [PMID 19285478]

7. activity of Fabp1 [mutant phenotype: PMID 19285478]
   is causally upstream of or within step 8 (long-chain fatty acid import into cell) [mutant phenotype: PMID 19285478]

8. long-chain fatty acid import into cell
   occurs in: hepatocyte [PMID 19285478]

9. activity of Fabp1 [mutant phenotype: PMID 19285478]
   is causally upstream of or within step 10 (long-chain fatty acid metabolic process) [mutant phenotype: PMID 19285478]

10. long-chain fatty acid metabolic process
   occurs in: hepatocyte [PMID 19285478]

11. activity of Fabp1 [mutant phenotype: PMID 19285478]
   is causally upstream of or within step 12 (long-chain fatty acid transport) [mutant phenotype: PMID 19285478]

12. long-chain fatty acid transport
   occurs in: hepatocyte [PMID 19285478]; nucleus [PMID 19285478]
   real-time redistribution of BODIPY FL C16 from the central nucleoplasm to the nuclear envelope

13. protein binding, enabled by Ppara [physical interaction: PMID 19285478]

14. protein binding, enabled by Ncoa1 [physical interaction: PMID 19285478]

Gene products: Fabp1, Ncoa1, Ppara